(2E)-geranyl diphosphate + L-glutamate = N-geranyl-L-glutamate + diphosphate
Rhea reaction RHEA:68156

Participants:
- (2E)-geranyl diphosphate [geranyl diphosphate(3−)]: CHEBI:58057; formula C10H17O7P2, charge -3; SMILES CC(C)=CCC/C(C)=C/COP(=O)([O-])OP(=O)([O-])[O-]
- L-glutamate [L-glutamate(1−)]: CHEBI:29985; formula C5H8NO4, charge -1; SMILES [NH3+][C@@H](CCC(=O)[O-])C(=O)[O-]
- N-geranyl-L-glutamate [N-geranyl-L-glutamate(1−)]: CHEBI:172365; formula C15H24NO4, charge -1; SMILES CC(C)=CCC/C(C)=C/C[NH2+][C@@H](CCC(=O)[O-])C(=O)[O-]
- diphosphate [diphosphate(3−)]: CHEBI:33019; formula HO7P2, charge -3; SMILES O=P([O-])([O-])OP(=O)([O-])O
Reaction SMILES (left to right): CC(C)=CCC/C(C)=C/COP(=O)([O-])OP(=O)([O-])[O-].[NH3+][C@@H](CCC(=O)[O-])C(=O)[O-]>>CC(C)=CCC/C(C)=C/C[NH2+][C@@H](CCC(=O)[O-])C(=O)[O-].O=P([O-])([O-])OP(=O)([O-])O
Status: approved, chemically balanced.
Cross-references: MetaCyc RXN-20869

Enzymes curated in Swiss-Prot (1 proteins, 1 organisms):
- Pseudo-nitzschia multiseries (Marine planktonic diatom) (Nitzschia pungens f. multiseries): dabA, Magnesium-dependent glutamate N-prenyltransferase (A0A386KZ50; physiological direction left-to-right; experimental; PMID:30262498, PMID:32457155)

Literature: PMID:30262498, PMID:32457155
